  A mechanistic GI absorption model for quantitatively evaluating the effects of food on fenofibrate absorption was successfully developed, and acceptable parameters were obtained. The mechanism-based PK model of fenofibrate can quantify the effects of food on drug absorption by food type and calorie content. Model is encoded by Matthew Roberts and submitted to BioModels by Krishna Tiwari  
Publication: A mechanism-based pharmacokinetic model of fenofibrate for explaining increased drug absorption after food consumption. | Back HM, Song B, Pradhan S, Chae JW, Han N, Kang W, Chang MJ, Zheng J, Kwon KI, Karlsson MO, Yun HY | BMC pharmacology & toxicology , 1/ 2018 , Volume 19 , Issue 1 , pages: 4 , PubMed ID: 29370865 | College of pharmacy, Chungnam National University, 99 Daehak-ro, Yuseong-gu, Daejeon, 34134, South Korea. | BACKGROUND:Oral administration of drugs is convenient and shows good compliance but it can be affected by many factors in the gastrointestinal (GI) system. Consumption of food is one of the major factors affecting the GI system and consequently the absorption of drugs. The aim of this study was to develop a mechanistic GI absorption model for explaining the effect of food on fenofibrate pharmacokinetics (PK), focusing on the food type and calorie content. METHODS:Clinical data from a fenofibrate PK study involving three different conditions (fasting, standard meals and high-fat meals) were used. The model was developed by nonlinear mixed effect modeling method. Both linear and nonlinear effects were evaluated to explain the impact of food intake on drug absorption. Similarly, to explain changes in gastric emptying time for the drug due to food effects was evaluated. RESULTS:The gastric emptying rate increased by 61.7% during the first 6.94 h after food consumption. Increased calories in the duodenum increased the absorption rate constant of the drug in fed conditions (standard meal = 16.5%, high-fat meal = 21.8%) compared with fasted condition. The final model displayed good prediction power and precision. CONCLUSIONS:A mechanistic GI absorption model for quantitatively evaluating the effects of food on fenofibrate absorption was successfully developed, and acceptable parameters were obtained. The mechanism-based PK model of fenofibrate can quantify the effects of food on drug absorption by food type and calorie content.

Format: SBML (L2V4)

Annotations: isDescribedBy (1 statement); PubMed 29370865; hasProperty (1 statement); Mathematical Modelling Ontology Ordinary differential equation model

This describes Back2018 - Mechanistic PK model of Fenofibrate (BioModels MODEL2003030002).